2-tolidine
Xenopus laevis, Comparative Toxicogenomics Database, MeSH C009501

Interactions in context:
- 2-tolidine inhibits the reaction [[6-fluorotestosterone co-treated with Norgestrel] binds to and results in increased activity of AR.L protein] (PMID 33049310)
- 2-tolidine binds to and results in increased activity of ESR2.L protein (PMID 33049310)
